LsrR - Enterobacteriales
Enterobacteriales, RegPrecise 3

Biological process: Quorum sensing; Biofilm formation
Effector: 4,5-dihydroxypentan-2,3-dione
Regulator family: SorC
Regulator type: Transcription factor
Regulation mode: repressor
Genomes: Salmonella typhimurium LT2 (8 genes); Yersinia pestis KIM (6 genes); Photorhabdus luminescens subsp. laumondii TTO1 (8 genes); Klebsiella pneumoniae subsp. pneumoniae MGH 78578 (8 genes); Enterobacter sp. 638 (8 genes); Escherichia coli str. K-12 substr. MG1655 (8 genes)
Most common sites: GAACTCTTATAAAAATTTAGATCATATGTTC, GAACATATGATCTAAATTTTTATAAGAGTTC, GAACATTTCTAAATCATTAACACAATTGTTC, GAACAATTTCTTTTTCAAAAAACATTTGTTC, GAACAAATGTTTTTTGAAAAAGAAATTGTTC, GAACAATTGTGTTAATGATTTAGAAATGTTC

Regulated gene orthologs, most conserved first:
- lsrA (Autoinducer 2 (AI-2) ABC transport system, fused AI2 transporter subunits and ATP-binding component): 6 of 6 genomes (STM4074, y3769, plu3143, KPN_03507, Ent638_3536, b1513)
- lsrC (Autoinducer 2 (AI-2) ABC transport system, membrane channel protein LsrC): 6 of 6 genomes (STM4075, y3770, plu3144, KPN_03506, Ent638_3535, b1514)
- lsrD (Autoinducer 2 (AI-2) ABC transport system, membrane channel protein LsrD): 6 of 6 genomes (STM4076, y3771, plu3145, KPN_03505, Ent638_3534, b1515)
- lsrB (Autoinducer 2 (AI-2) ABC transport system, periplasmic AI-2 binding protein LsrB): 6 of 6 genomes (STM4077, y3772, plu3146, KPN_03504, Ent638_3533, b1516)
- lsrF (Autoinducer 2 (AI-2) aldolase LsrF (EC 4.2.1.-)): 6 of 6 genomes (STM4078, y3773, plu3147, KPN_03503, Ent638_3532, b1517)
- lsrG (Autoinducer 2 (AI-2) modifying protein LsrG): 6 of 6 genomes (STM4079.S, y3774, plu3148, KPN_03502, Ent638_3531, b1518)
- lsrR (Quorum sensing transcriptional repgulator of LsrR, SorC family): 5 of 6 genomes (STM4073, plu3142, KPN_03508, Ent638_3537, b1512)
- lsrK (Autoinducer 2 (AI-2) kinase LsrK (EC 2.7.1.-)): 5 of 6 genomes (STM4072, plu3141, KPN_03509, Ent638_3538, b1511)
